Role of innate immunity and the microbiota in liver fibrosis: crosstalk between the liver and gut
Role of innate immunity and the microbiota in liver fibrosis: crosstalk between the liver and gut. Ekihiro Seki, et al. J Physiol. 2012 Feb 1;590(Pt 3):447-458. PMC3379693, Figure 1

TLR1, TLR2, TLR4, TLR5 and TLR6 are expressed on cell membrane. TLR3, TLR7/8 and TLR9 are expressed in endosome. All TLRs except for TLR3 activate MyD88-dependent pathway to induce NF-κB and p38/JNK activation. TLR2 and TLR4 signalling require TIRAP and MyD88. TLR3 requires TRAF to activate TBK1/IKKɛ. After TLR4 internalization, TLR4 signalling activates TRAM/TRIF-dependent pathway. TLR3/4-dependent TRIF-dependent signalling induces IRF-3 activation and IFN-β production. TLR7/8 and TLR9 induce IFN-α production through IRF7.

Automatic matches of the figure's words to Homo sapiens gene names (unchecked): TLR4, TLR2, 100187907, TIRAP, MYD88, TLR8, TLR7, TLR9, TLR3, IRAK1, IRAK4, TRAF6, TRAF3, IRF7, TBK1, IRF3
